a reduced thioredoxin 1 (cpd48919) in ModelSEED biochemistry

formula C10H15N4O4R4S2, charge 1; SMILES *[NH2+]C(CS)C(=O)NC(*)C(=O)NC(*)C(=O)NC(CS)C(*)=O

MetaCyc Red-thioredoxins-1

Formed in:
- an oxidized thioredoxin 1 [inside] + a [reduced DsbD protein] [outside] <=> a reduced thioredoxin 1 [inside] + an [oxidized DsbD protein] [outside] (rxn57341)
Consumed in:
- a reduced thioredoxin 1 [inside] + an [oxidized DsbC protein] [outside] <=> an oxidized thioredoxin 1 [inside] + a [reduced DsbC protein] [outside] (rxn57340)